MNXR170821: steroid Delta-isomerase

Reaction: testosterone = 17beta-hydroxy-androst-5-en-3-one
Mass and charge balanced.
Compounds:
- testosterone (MNXM1363892; chebi:17347), C19H28O2, charge 0, SMILES C[C@]12CC[C@H]3[C@@H](CCC4=CC(=O)CC[C@@]43C)[C@@H]1CC[C@@H]2O
- 17beta-hydroxy-androst-5-en-3-one (MNXM746367; chebi:141179), C19H28O2, charge 0, SMILES C[C@]12CC[C@H]3[C@@H](CC=C4CC(=O)CC[C@@]43C)[C@@H]1CC[C@@H]2O
EC numbers: 5.3.3.1 (steroid Delta-isomerase)

The same reaction in each source database:
- MetaCyc RXN-21989: 17beta-hydroxyandrost-5-en-3-one => testosterone
- Rhea 56936: 17beta-hydroxy-androst-5-en-3-one = testosterone
